# ETEC pathogenicity signature, colonization factors
KEGG module M00853
Type: Signature module

[Required orthologs, block by block]
(1) CFA/I fimbrial subunit A (cfaA, K22850)
(2) optionally CFA/I fimbrial subunit B (cfaB, K22851)
(3) CFA/I fimbrial subunit C (cfaC, K22852)
(4) CFA/I fimbrial subunit E (cfaE, K22853)
(5) CFA/I fimbrial subunit D (cfaD, K22854)

[Logical definition]
K22850 -K22851 K22852 K22853 K22854
